Relations of Homo sapiens H2BW2 in Comparative Toxicogenomics Database, through Pathway Commons

H2BW2 is affected by 17beta-estradiol [PMID 20660070]; 2-palmitoylglycerol [PMID 37199045]; berberine [PMID 27311644]; bisphenol F [PMID 33476716]; progesterone [PMID 20660070]; valproic acid [PMID 29154799].